Organism: Coxiella burnetii (strain Dugway 5J108-111)

Sub-pathway: D-glyceraldehyde 3-phosphate and glycerone phosphate from D-glucose
Step 2 of 4: Glucose-6-phosphate isomerase, gene pgi (CBUD_0913), UniProt A9KFK2, EC 5.3.1.9
  alpha-D-glucose 6-phosphate = beta-D-fructose 6-phosphate [RHEA:11816]
  Location: Cytoplasm
  Evidence for the pathway: by sequence model

Sub-pathway: D-glyceraldehyde 3-phosphate from glycerone phosphate
Step 1 of 1: Triosephosphate isomerase, gene tpiA (CBUD_0542), UniProt A9KBK2, EC 5.3.1.1
  D-glyceraldehyde 3-phosphate = dihydroxyacetone phosphate [RHEA:18585]
  Location: Cytoplasm
  Function: Involved in the gluconeogenesis. Catalyzes stereospecifically the conversion of dihydroxyacetone phosphate (DHAP) to D-glyceraldehyde-3-phosphate (G3P).
  Evidence for the pathway: by sequence model

Sub-pathway: pyruvate from D-glyceraldehyde 3-phosphate
Step 3 of 5: 2,3-bisphosphoglycerate-independent phosphoglycerate mutase, gene gpmI (CBUD_0451), UniProt A9KF70, EC 5.4.2.12
  (2R)-2-phosphoglycerate = (2R)-3-phosphoglycerate [RHEA:15901]
  Cofactors: Mn(2+)
  Evidence for the pathway: by sequence model
Step 4 of 5: Enolase, gene eno (CBUD_0327), UniProt A9KDH7, EC 4.2.1.11
  (2R)-2-phosphoglycerate = phosphoenolpyruvate + H2O [RHEA:10164]
  Cofactors: Mg(2+)
  Location: Cytoplasm. Secreted. Cell surface
  Function: Catalyzes the reversible conversion of 2-phosphoglycerate (2-PG) into phosphoenolpyruvate (PEP). It is essential for the degradation of carbohydrates via glycolysis.
  Evidence for the pathway: by sequence model

Pathway: glycolysis (carbohydrate degradation) in Coxiella burnetii (strain Dugway 5J108-111).
